synechoxanthin biosynthesis

Source: MetaCyc pathway diagram

Processes:
1. β-carotene + 2 A => 2 A(H2) + β,χ-carotene
   catalysed by: CruE
2. β,χ-carotene + 2 A => 2 A(H2) + renierapurpurin
   catalysed by: CruE
3. A(H2) + O2 + renierapurpurin => H2O + 18-hydroxyrenierapurpurin + A
   catalysed by: CruH
4. 18-hydroxyrenierapurpurin + 2 A + H2O => 2 A(H2) + χ,χ-caroten-18-oate + H+
5. O2 + A(H2) + χ,χ-caroten-18-oate => A + 18'-hydroxy-χ,χ-caroten-18-oate + H2O
   catalysed by: CruH
6. 2 A + H2O + 18'-hydroxy-χ,χ-caroten-18-oate => H+ + synechoxanthin + 2 A(H2)

Identifier: PWY-6280
